biotin-[acetyl-CoA carboxylase] synthetase (Bifunctional protein BirA, birA, UniProt P06709)

Organism: Escherichia coli K-12
EC: 6.3.4.15

Reactions catalysed:
Biotin + Adenosine triphosphate => diphosphate + Biotinyl-5'-AMP
Biotinyl-5'-AMP + apo-[carboxylase] => Adenosine monophosphate + Biotin-Carboxyl Carrying Protein
Adenosine triphosphate + Biotin + Biotin-Carboxyl Carrying Protein => Hydrogen Ion + Adenosine monophosphate + Pyrophosphate + Biotinylated [BCCP monomer]

Reactions it takes part in:
biotin-[acetyl-CoA carboxylase] synthetase + biotin carboxyl carrier protein => BirA-AccB complex

Function:
Involved in biotin-[acetyl-CoA-carboxylase] ligase activity. BirA acts both as a biotin-operon repressor and as the enzyme that synthesizes the corepressor, acetyl-CoA:carbon-dioxide ligase. This protein also activates biotin to form biotinyl-5'- adenylate and transfers the biotin moiety to biotin-accepting proteins.